Curated chemical-gene interactions, Comparative Toxicogenomics Database
Organism: Mus musculus

Interactions in context:
- the compound inhibits the reaction [GSTP1 protein affects the reaction [Cyclophosphamide results in increased phosphorylation of MAPK8 protein]] (PMID 19696094)
- the compound inhibits the reaction [GSTP2 protein affects the reaction [Cyclophosphamide results in increased phosphorylation of MAPK8 protein]] (PMID 19696094)
- the compound inhibits the reaction [Cyclophosphamide results in increased phosphorylation of MAPK8 protein] (PMID 19696094)
- the compound inhibits the reaction [Acetaminophen results in increased activity of MPO protein] (PMID 15669031)
- the compound inhibits the reaction [Cyclophosphamide results in decreased expression of UPK2 mRNA] (PMID 27234646)
- the compound inhibits the reaction [Cyclophosphamide results in decreased expression of UPK2 protein] (PMID 27234646)

Effects on cell and tissue processes:
- the compound inhibits the reaction [Acetaminophen affects creatinine metabolic process], in Serum (PMID 15669031)
- the compound inhibits the reaction [Acetaminophen results in decreased glutathione biosynthetic process], in Liver (PMID 15669031)
- the compound inhibits the reaction [Acetaminophen results in decreased glutathione biosynthetic process], in Kidney (PMID 15669031)
- the compound inhibits the reaction [Acetaminophen results in increased lipid catabolic process], in Kidney (PMID 15669031)
- the compound inhibits the reaction [Acetaminophen results in increased lipid catabolic process], in Liver (PMID 15669031)

Compound: Mesna (MeSH D015080)
